# AP1G1
Organism: Homo sapiens
Identifier: O43747
Protein name: AP-1 complex subunit gamma-1

Regulation collected from pathway and interaction resources:
1. Signalling regulators without a cited paper, each activates AP1G1: DNM2, SH3GL2 [Wang]
2. E2F4 (Transcription factor E2F4) regulates transcription of AP1G1 [HTRIdb; PMID 17531812]
3. NR1I2 (Nuclear receptor subfamily 1 group I member 2) induces transcription of AP1G1 [HTRI, HTRIdb, DoRothEA confidence D; PMID 19129222]
4. Binding partners, no direction known: AAGAB [HINT, HuRI, IntAct; PMID 33961781, 32296183]; AP1AR [HPRD, LMPID; PMID 15775984, 19965873]; AP1B1 [HINT, HPRD, Wang; PMID 33961781, 9733768, 11409905]; AP1G1 [HINT, HPRD; PMID 12042876]; AP1M2 [HPRD, SPIKE; PMID 10535737, 16189514]; AP1S1 [HINT, HPRD, SPIKE; PMID 15469849, 9733768, 16189514]; AP1S2 [HINT, HPRD, IntAct, SPIKE; PMID 26496610, 33961781, 9733768, 25416956, 29892012, 16189514]; ARF1 [HPRD, SPIKE; PMID 11926829, 16189514]; CLINT1 [HINT, HPRD; PMID 12429846, 15758025]; CLTC [HPRD, Lit-BM-17; PMID 11451993, 11387476, 17052248, 21411634]; GGA1 [BioGRID, LMPID; PMID 12215646, 14973137]; RABEP1 [HINT, HPRD, Lit-BM-17, SPIKE; PMID 12042876, 12505986, 14665628, 10747088, 11387476, 14973137, 17145710]; RABGEF1 [HPRD, SPIKE; PMID 15143060]; SYNRG [HINT, HPRD, LMPID, Lit-BM-17; PMID 10814529, 12042876, 15758025, 9653655, 10477754, 12483220, 10747088]; SYP [HPRD, Lit-BM-17; PMID 12498786]; UBL7 [HuRI, IntAct; PMID 25416956, 32296183]

Intercellular roles and location: intracellular